MNXR193615: reaction in the MetaNetX namespace

Reaction: 2 UDP-N-acetyl-alpha-D-mannosamine + N-acetyl-beta-D-mannosaminyl-(1->4)-N-acetyl-alpha-D-glucosaminyl di-trans,octa-cis-undecaprenyl diphosphate = 2 UDP + beta-D-ManNAc-(1->3)-beta-D-ManNAc-(1->4)-beta-D-ManNAc-(1->4)-alpha-D-GlcNAc-PP-Und + 2 H(+)
Mass and charge balanced.
EC numbers: 2.4.1

The same reaction in each source database:
- MetaCyc RXN-22041: 2 UDP-N-acetyl-alpha-D-mannosamine + beta-D-ManNAc-(1->4)-alpha-D-GlcNAc-PP-Und => beta-D-ManNAc-(1->3)-beta-D-ManNAc-(1->4)-beta-D-ManNAc-(1->4)-alpha-D-GlcNAc-PP-Und + 2 UDP + 2 H+
